Regulator: GSX2 (GS homeobox 2)
Species: Homo sapiens
Database: CollecTRI2
Regulator class: DNA-binding transcription factor
Content: signed links from curated resources and from text mining of abstracts (ExTRI2); counts in brackets are statements of an increase or a decrease

Activated targets (7):
- PPP1R1B (protein phosphatase 1 regulatory inhibitor subunit 1B): ExTRI2 (2 up, 1 down); PMID 15269172, 28137879
- ALDH1A3 (aldehyde dehydrogenase 1 family member A3): ExTRI2, GEREDB (2 up, 0 down); PMID 15269172
- DLX1 (distal-less homeobox 1): ExTRI2; PMID 11003836
- GLCCI1 (glucocorticoid induced 1): ExTRI2; PMID 28744915
- BCL11B (BCL11 transcription factor B): ExTRI2; PMID 28137879
- ZNF503 (zinc finger protein 503): ExTRI2; PMID 20735826
- IKZF2 (IKAROS family zinc finger 2): ExTRI2 (3 up, 0 down); PMID 22142223

Repressed targets (7):
- ASCL1 (achaete-scute family bHLH transcription factor 1): ExTRI2 (1 up, 1 down); PMID 23042297, 15930101, 11003836, 25165435
- NEUROG1 (neurogenin 1): ExTRI2 (0 up, 3 down); PMID 15930101
- DCX (doublecortin): ExTRI2; PMID 22242181
- HES5 (hes family bHLH transcription factor 5): ExTRI2; PMID 23042297
- GSX1 (GS homeobox 1): ExTRI2 (0 up, 2 down); PMID 11731457, 29990475
- OLIG2 (oligodendrocyte transcription factor 2): ExTRI2 (1 up, 1 down); PMID 23042297, 22242181
- PAX6 (paired box 6): ExTRI2; PMID 28137879

Targets with no sign in the literature, given a positive sign by the database's default rules (5):
- GSS (glutathione synthetase): ExTRI2; PMID 21668606
- SP8 (Sp8 transcription factor): ExTRI2; PMID 25165435
- HTT (huntingtin): ExTRI2; PMID 30626701
- INS (insulin): ExTRI2; PMID 18274620
- DLX2 (distal-less homeobox 2): ExTRI2; PMID 9398437
